Signaling pathways by which NPs induce apoptosis
Necrotic, apoptotic and autophagic cell fates triggered by nanoparticles. Reza Mohammadinejad, et al. Autophagy. 2019;15(1):4-33. PMC6287681, F3

Signaling pathways by which NPs induce apoptosis. Apoptosis is mediated through 3 main apoptotic pathways including cell receptor, mitochondria and ER, that converge upon activating caspases. Mitochondria are central during apoptosis and can act as amplifiers of the cell receptor pathway through CASP8-mediated BID clevage (truncated BID, tBID) and BAX or BAK1 activation. NPs can induce apoptosis via organelle dysfunction, ROS generation, ER stress and DNA damage.

Text mining of the figure suggests these Homo sapiens genes: BAK1, BAX, FADD, BID, CASP8, CASP12, CYCS, APAF1, CASP9, CASP6, CASP7, CASP3
